Sphingomyelin (d16:0)
=====================

SwissLipids class SLM:000399796.
Abbreviation: SM(d16:0)
Synonyms: N-acylhexadecasphinganine-1-phosphocholine
Parent class: Sphingomyelin
Formula: C22H46N2O6PR
SMILES: CCCCCCCCCCCCC[C@@H](O)[C@H](COP([O-])(=O)OCC[N+](C)(C)C)NC([*])=O
ChEBI: CHEBI:82895
Lipid structures in the class: 85